# RAS subfamily
Class: enzyme

Members:
HRAS: HRAS (HRas proto-oncogene, GTPase)
NRAS: NRAS (NRAS proto-oncogene, GTPase)
KRAS: KRAS (KRas proto-oncogene, GTPase)
ARF GTPase 6: ARF6 (ARF GTPase 6)
TBC1 domain family member 15: TBC1D15 (TBC1 domain family member 15)